Organism: Escherichia coli K-12 MG1655
Source: EcoCyc 27.1

Steps:
1. L-glutamine + chorismate => 4-amino-4-deoxychorismate + L-glutamate (EC 2.6.1.85)
   enzyme: 4-amino-4-deoxychorismate synthase, encoded by pabA (b3360) + pabB (b1812); cofactors: Mg2+; inhibited by 6-diazo-5-oxonorleucine (competitive), cycloheptadienyl, 6-diazo-5-oxonorleucine; Km L-glutamine 520 µM, L-glutamine 960 µM, chorismate 13 µM, chorismate 4.2 µM, L-glutamine 1600 µM; kcat L-glutamine 0.653333 /s, chorismate 0.53 /s, L-glutamine 0.67 /s; evidence: experimental, PMID 2251281, 3311153, 20170126, 2656685, 7592344, 1637823, 14982443, 16605270, 31121180. Note: PabB can utilize ammonia to aminate chorismate and produce 4-amino-4-deoxychorismate in vitro. The equilibrium constant between chorismate and 4-amino-4-deoxychorismate is 6.1 M^-1; the KM for chorismate is 67 µM, and the kcat is 0.098 s^-1.  The optimum pH for the glutaminase reaction component is 7.75-8.75 and has a kcat of 17 min^-1 [PMID 1637823].
2. 4-amino-4-deoxychorismate => H+ + 4-aminobenzoate + pyruvate (EC 4.1.3.38)
   enzyme: aminodeoxychorismate lyase, encoded by pabC (b1096); cofactors: pyridoxal 5'-phosphate; evidence: experimental, PMID 2071583, 1644759, 2251281, 2656685, 11011151, 11975992. Note: The enzyme does not utilize chorismate as a substrate [PMID 2251281]. The apparent equilibrium constant of the reaction under physiological conditions is approximately 4x1032 [PMID 11975992].

Genes (3): pabA, pabB, pabC

Pathway name: 4-aminobenzoate biosynthesis I

Identifier: PWY-6543
Synonyms: pABA biosynthesis I; plastidial PABA biosynthesis; PABA biosynthesis in plastids; p-aminobenzoate biosynthesis I
Pathway class: 4-Aminobenzoate Biosynthesis
Part of: superpathway of tetrahydrofolate biosynthesis
Linked pathways: 4-aminobenzoate -> tetrahydrofolate biosynthesis I; chorismate -> chorismate biosynthesis I
Evidence: experimental
References: PMID 2071583

Summary:
General Background

In E. coli 4-aminobenzoate (p-aminobenzoate) is an important metabolic intermediate that is biosynthesized from chorismate. Chorismate itself is a key metabolic branch point intermediate produced by the common pathway of aromatic biosynthesis, and is a metabolic precursor for many other pathways (as shown in the pathway links from pathway chorismate biosynthesis I). 4-Aminobenzoate is a precursor of folates, as shown in the pathway link. Folates are involved in several important metabolic functions such as synthesis of methionine, pantothenate, purines and thymidylates (for example see pathways L-methionine biosynthesis I, phosphopantothenate biosynthesis I, inosine-5'-phosphate biosynthesis I and superpathway of pyrimidine deoxyribonucleotides de novo biosynthesis (E. coli)). Folates are tripartite molecules composed of a pterin moiety, a 4-aminobenzoate unit, and a γ-linked glutamate chain.

As indicated by the pathway synonyms, in plants folate biosynthesis is segregated into three subcellular compartments, with the 4-aminobenzoate moiety produced in the plastids [PMID 15500462, 14745019].

About This Pathway

In early work, E. coli K-12 mutant strains requiring 4-aminobenzoate for growth were isolated, analyzed, and genes pabA and pabB were identified. These two genes were thought to be responsible for 4-aminobenzoate synthesis in a single step [PMID 5337773, 4914080]. Later work revised this, showing that the PabAB enzyme forms the intermediate 4-amino-4-deoxychorismate and a second enzyme, aminodeoxychorismate lyase, catalyzes the conversion of this intermediate to 4-aminobenzoate [PMID 2656685, 2251281]. The identity of the 4-amino-4-deoxychorismate product of PabAB was confirmed and the second enzyme was designated PabC. The pabC gene was later cloned and its product was characterized [PMID 2071583, 1644759]. 

In this pathway PabA and PabB form a 1:1 heterodimeric complex that catalyzes the conversion of chorismate and glutamine to 4-amino-4-deoxychorismate. PabA functions as a glutaminase, but only when in complex with PabB. PabA alone is inactive and is therefore a conditional glutaminase that is activated by complex formation with PabB. PabB is an aminodeoxychorismate synthase that utilizes chorismate, and the nacent ammonia derived from glutamine hydrolysis by PabA, as substrates. PabC is a lyase that catalyzes the cleavage and aromatization of 4-amino-4-deoxychorismate to produce 4-aminobenzoate and pyruvate [PMID 1637823, 2251281].

Review: Green, J.M. and R.G. Matthews (2007) "Folate Biosynthesis, Reduction, and Polyglutamylation and the Interconversion of Folate Derivatives" EcoSal 3.6.3.6
